haloacetate dehalogenase
EC 3.8.1.3
Class: Hydrolases > Acting on halide bonds > In carbon-halide compounds
Systematic name: haloacetate halidohydrolase
Also called: monohaloacetate dehalogenase

Reaction
haloacetate + H2O = glycolate + halide

Reactions in KEGG
Chloroacetic acid + H2O <=> Glycolate + Hydrochloric acid (R05287)
Haloacetate + H2O <=> Glycolate + Halide (R02336)
Hydrofluoric acid + Glycolate <=> Fluoroacetate + H2O (R02857)

Substrates
haloacetate; H2O

Products
glycolate; halide

Pathways
Chlorocyclohexane and chlorobenzene degradation (map00361)
Chloroalkane and chloroalkene degradation (map00625)
Metabolic pathways (map01100)
Microbial metabolism in diverse environments (map01120)

Orthologs
haloacetate dehalogenase (dehH, K01561)

History
EC 3.8.1.3 created 1972

References
GOLDMAN P. THE ENZYMATIC CLEAVAGE OF THE CARBON-FLUORINE BOND IN FLUOROACETATE. J Biol Chem 240:3434-8 (1965) PMID:14321384
Goldman P and Milne GW. Carbon-fluorine bond cleavage. II. Studies on the mechanism of the defluorination of fluoroacetate. J Biol Chem 241:5557-9 (1966) PMID:5928195
